A biochemical reaction

[Equation]
(5R)-Albaflavenol + 2 Reduced [2Fe-2S] ferredoxin + 2 H+ + Oxygen <=> Albaflavenone + 2 Oxidized [2Fe-2S] ferredoxin + 2 H2O

[Compounds]
H2O (C00001, H2O)
Oxygen (C00007, O2)
H+ (C00080, H)
Albaflavenone (C17954, C15H22O)
(5R)-Albaflavenol (C17955, C15H24O)
Reduced [2Fe-2S] ferredoxin (C22150)
Oxidized [2Fe-2S] ferredoxin (C22151)

[Substrate-product pairs]
Albaflavenone / (5R)-Albaflavenol (RC00850)

[Pathways]
Sesquiterpenoid and triterpenoid biosynthesis (map00909)
Biosynthesis of secondary metabolites (map01110)

The reaction described above: (5R)-albaflavenol,reduced-ferredoxin:oxygen oxidoreductase
KEGG reaction R08854

[Enzymes]
epi-isozizaene 5-monooxygenase (EC 1.14.15.39)
Transferred to (EC 1.14.13.106)

[Orthologs]
epi-isozizaene 5-monooxygenase / beta-farnesene synthase (CYP170A, K12645)

[Comment]
the second step of two-step reaction (see R10072, R08853+R08854)
(S)-form (see R08851+R08852)

[Cross-references]
RHEA: 25991
